A KEGG ortholog group

Functional classification:
* KEGG Orthology (KO) > Brite Hierarchies > Protein families: signaling and cellular processes > Transporters
* KEGG Orthology (KO) > Brite Hierarchies > Protein families: signaling and cellular processes > Glycosaminoglycan binding proteins
* Transporters > Other transporters > Pores ion channels
* Glycosaminoglycan binding proteins > Hyaluronan > Extracellular matrix or blood plasma proteins

The ortholog described above: hemopexin
KEGG ortholog K18977
Symbol: HPX

Genes in model organisms:
* Homo sapiens (human): HPX
* Mus musculus (house mouse): Hpx
* Rattus norvegicus (rat): Hpx
* Danio rerio (zebrafish): hpxa, hpxb

Cross-references:
* GO: 0015232
* TC: 1.C.39.8.3

References:
* Hrkal Z et al. Hyaluronan-binding properties of human serum hemopexin. FEBS Lett 383:72-4 (1996) PMID:8612795
